SRRM1: pathway-derived functional interactions
Reactome functional interaction network. Organism: Homo sapiens.

SRRM1 acts on [catalysis, same complex, shared input] ACIN1, AQR, BCAS2, BUD13, BUD31, C9ORF78, CACTIN, CASC3, CCDC12, CDC5L, CRNKL1, CTNNBL1, CWC15, CWC22, CWC25, CWC27, DDX41, DHX16, DHX35, DHX38, DHX8, EIF4A3, FAM32A, FAM50A, GPATCH1, GPKOW, HSPA8, ISY1, LENG1, MAGOH, MAGOHB, MFAP1, NKAP, NSRP1, NXF1, NXF2, NXT1, PLRG1, PNN, PPIE, PPIG, PPIL1, PPIL2, PPIL3, PPIL4, PPWD1, PRCC, PRKRIP1, PRPF18, PRPF19, PRPF38A, RBM22, RBM8A, RBMX2, RNF113A, RNPS1, SAP18, SDE2, SLU7, SNIP1, SNW1, STEEP1, SYF2, UBL5, UPF3B, WBP4, WDR70, XAB2, YJU2, ZMAT2, ZNF830.
SRRM1 acts on [catalysis, shared input] CWF19L2, GCFC2, TFIP11.
SRRM1 acts on and is acted on by [catalysis, same complex, shared input] DHX15, PQBP1, WBP11.
SRRM1 is acted on by [activation, same complex, shared input] AAAS, NDC1, NUP107, NUP133, NUP153, NUP155, NUP160, NUP188, NUP205, NUP210, NUP214, NUP35, NUP37, NUP42, NUP43, NUP50, NUP54, NUP58, NUP62, NUP85, NUP88, NUP93, NUP98, POM121, POM121C, RAE1, RANBP2, SEC13, SEH1L, TPR.
SRRM1 is acted on by [activation] GLE1.
SRRM1 is acted on by [catalysis, same complex, shared input] CLP1, CPSF6, CPSF7, NUDT21, PCF11.
SRRM1 is functionally linked, without direction, to [same complex, shared input] ALYREF, CCAR1, CDC40, CHERP, CHTOP, DDX23, DDX39A, DDX39B, DDX42, DDX46, DDX5, DHX9, DNAJC8, EFTUD2, FUS, GTF2F1, GTF2F2, HNRNPA1, HNRNPA2B1, HNRNPA3, HNRNPC, HNRNPD, HNRNPF, HNRNPH1, HNRNPH2, HNRNPK, HNRNPL, HNRNPM, HNRNPR, HNRNPU, IK, LSM2, LSM3, LSM4, LSM5, LSM6, LSM7, LSM8, MTREX, NCBP1, NCBP2, PCBP1, PCBP2, PHF5A, POLDIP3, POLR2A, POLR2B, POLR2C, POLR2D, POLR2E, POLR2F, POLR2G, POLR2H, POLR2I, POLR2J, POLR2K, POLR2L, PPIH, PRP4K, PRPF3, PRPF31, PRPF4, PRPF40A, PRPF6, PRPF8, PTBP1, PUF60, RBM10, RBM17, RBM25, RBM39, RBM42, RBM5, RBMX, SARNP, SART1, SF3A1, SF3A2, SF3A3, SF3B1, SF3B2, SF3B3, SF3B4, SF3B5, SF3B6, SMNDC1, SMU1, SNRNP200, SNRNP27, SNRNP40, SNRNP70, SNRPA, SNRPA1, SNRPB, SNRPB2, SNRPC, SNRPD1, SNRPD2, SNRPD3, SNRPE, SNRPF, SNRPG, SNRPN, SNU13, SRRM2, SRRT, SRSF1, SRSF10, SRSF11, SRSF12, SRSF2, SRSF3, SRSF4, SRSF5, SRSF6, SRSF7, SRSF8, SRSF9, SUGP1, TCERG1, THOC1, THOC2, THOC3, THOC5, THOC6, THOC7, TRA2B, TXNL4A, U2AF1, U2AF1L4, U2AF2, U2SURP, USP39, YBX1, ZC3H11A.
SRRM1 is functionally linked, without direction, to [same complex] CD2BP2, CPSF1, CPSF2, CPSF3, CPSF4, CSTF1, CSTF2, CSTF2T, CSTF3, ELAVL1, ELAVL2, FIP1L1, HNRNPA0, HNRNPUL1, PABPN1, PAPOLA, SYMPK, WDR33.
SRRM1 is functionally linked, without direction, to [shared input] HTATSF1, PPP1R8.